iron-siderophore transport system substrate-binding protein
KEGG ortholog K25286
Symbol: fagD, cchF, irp1A, piaA

Pathways
* ABC transporters (map02010)

Functional classification
* KEGG Orthology (KO) > Brite Hierarchies > Protein families: signaling and cellular processes > Transporters
* Transporters > ABC transporters, prokaryotic type > Metallic cation, iron-siderophore and vitamin B12 transporters > Iron-siderophore transporter

Cross-references
* COG: COG0614
* TC: 3.A.1.14

References
* Billington SJ et al. Identification and role in virulence of putative iron acquisition genes from Corynebacterium pseudotuberculosis. FEMS Microbiol Lett 208:41-5 (2002) doi:10.1111/j.1574-6968.2002.tb11058.x
* Barona-Gomez F et al. Multiple biosynthetic and uptake systems mediate siderophore-dependent iron acquisition in Streptomyces coelicolor A3(2) and Streptomyces ambofaciens ATCC 23877. Microbiology 152:3355-66 (2006) doi:10.1099/mic.0.29161-0
* Qian Y et al. Identification of a DtxR-regulated operon that is essential for siderophore-dependent iron uptake in Corynebacterium diphtheriae. J Bacteriol 184:4846-56 (2002) doi:10.1128/JB.184.17.4846-4856.2002
* Cheng W et al. Structures of Streptococcus pneumoniae PiaA and its complex with ferrichrome reveal insights into the substrate binding and release of high affinity iron transporters. PLoS One 8:e71451 (2013) doi:10.1371/journal.pone.0071451
